Glycan: (GlcNAc)2 (Man)8 (Asn)1
KEGG glycan G10819

## Properties
Mass: 1703.5 (Asn)
Composition: (GlcNAc)2 (Man)8 (Asn)1
